Curated lipid reactions of one Rattus norvegicus enzyme (SwissLipids):

1. (2S)-methylbutanoyl-CoA + H+ + oxidized [electron-transfer flavoprotein] => reduced [electron-transfer flavoprotein] + (E)-2-methylcrotonoyl-CoA (RHEA:48257)
2. oxidized [electron-transfer flavoprotein] + isobutanoyl-CoA + H+ => reduced [electron-transfer flavoprotein] + methacrylyl-CoA (RHEA:44181)
3. (2R)-2-methylbutanoyl-CoA + H+ + oxidized [electron-transfer flavoprotein] => ethylacryloyl-CoA + reduced [electron-transfer flavoprotein] (RHEA:65297)

The entry described above is Acadsb (Short/branched chain specific acyl-CoA dehydrogenase, mitochondrial, P70584), Rattus norvegicus.